Guyton Model: Heart Hypertrophy or Deterioration (CellML model, repository biosimulations/biosimulations-physiome)

Publication: PMID 4334846

This CellML model has been validated. Due to the differences between procedural code (in this case C-code) and declarative languages (CellML), some aspects of the original model were not able to be encapsulated by the CellML model (such as the damping of variables). This may effect the transient behaviour of the model, however the steady-state behaviour would remain the same. The equations in this file and the steady-state output from the model conform to the results from the MODSIM program.
Arthur Guyton (1919-2003) was an American physiologist who became famous for his 1950s experiments in which he studied the physiology of cardiac output and its relationship with the peripheral circulation. The results of these experiments challenged the conventional wisdom that it was the heart itself that controlled cardiac output. Instead Guyton demonstrated that it was the need of the body tissues for oxygen which was the real regulator of cardiac output. The "Guyton Curves" describe the relationship between right atrial pressures and cardiac output, and they form a foundation for understanding the physiology of circulation.
The Guyton model of fluid, electrolyte, and circulatory regulation is an extensive mathematical model of human circulatory physiology, capable of simulating a variety of experimental conditions, and contains a number of linked subsystems relating to circulation and its neuroendocrine control.
This is a CellML translation of the Guyton model of the regulation of the circulatory system. The complete model consists of separate modules each of which characterise a separate physiological subsystems. The Circulation Dynamics is the primary system, to which other modules/blocks are connected. The other modules characterise the dynamics of the kidney, electrolytes and cell water, thirst and drinking, hormone regulation, autonomic regulation, cardiovascular system etc, and these feedback on the central circulation model. The CellML code in these modules is based on the C code from the programme C-MODSIM created by Dr Jean-Pierre Montani.
This particular CellML model describes the effect of heart hypertrophy or heart deterioration on heart pumping capability.
There are several publications referring to the Guyton model. One of these papers is cited below:
Circulation: Overall Regulation, A.C. Guyton, T.G. Coleman, and H.J. Granger, 1972, Annual Review of Physiology , 34, 13-44. PubMed ID: 4334846

Component heart_hypertrophy_or_deterioration
  values: QAO = 5.00707 L per minute, PA = 103.525 mmHg, POT = 35.1148 mmHg, PPA = 15.6376 mmHg
Component left_ventricular_hypertrophy
  values: HPL = 1.00163
  d(HPL)/dtime = ((PA * QAO / (500 * HSL))^Z13 - HPL) / 57600
Component right_ventricular_hypertrophy
  values: HPR = 1.00237
  d(HPR)/dtime = ((PPA * QAO / (75 * HSR))^Z13 - HPR) / 57600
Component heart_deterioration
  values: HMD1 = 1
  DHM = (POT - 10) * DHDTR
  d(HMD1)/dtime = DHM
  HMD = {1 if HMD1 > 1; otherwise HMD1}
Component parameter_values
  values: HSL = 1, Z13 = 0.625, HSR = 1, DHDTR = 0.05 per mmHg per minute